Hydrogenase isoenzymes formation protein HypC (hypC, b2728, UniProt P0AAM3)

Organism: Escherichia coli K-12 MG1655
General function: protein maturation
Specific function: Is required for the formation of all three hydrogenase isoenzymes. May bind to the precursor form of the large subunit of dehydrogenases to keep them in a conformation accessible for metal incorporation.

Gene Ontology:
Function: carbon dioxide binding; identical protein binding; iron ion binding; protein maturation